EC 3.2.1.141: 4-alpha-D-{(1->4)-alpha-D-glucano}trehalose trehalohydrolase (BRENDA) (part 3 of 3)
Reaction: maltotetraosyl trehalose + H2O = maltotetraose + trehalose

Protein in Saccharolobus solfataricus ATCC 33909: treZ (Q55088) (i.e. Saccharolobus solfataricus) [Wu 2018]
Substrates and products in Saccharolobus solfataricus ATCC 33909: substrate potato starch in combined reaction with trehalose-producing (1->4)-alpha-D-glucan 1-alpha-D-glucosylmutase, MTSase (EC 5.4.99.15), recombinant enzyme [Wu 2018]

Natural substrates and products in Anabaena sp. 7120: 4'-O-(1,4-alpha-D-glucosyl)n-alpha,alpha'-trehalose + H2O <=> (1,4-alpha-D-glucosyl)n + alpha,alpha'-trehalose (enzyme is up-regulated under NaCl stress, starting at about 36 hours of exposure, acts together with maltooligosyltrehalose synthase) [Asthana 2008]

Protein in Sulfolobus acidocaldarius DSM 639: studied in [Mukai 1997b]

Protein in Saccharolobus shibatae B12: studied in [Gou 2010]

References:
[Asthana 2008] Asthana, R.K.; Nigam, S.; Maurya, A.; Kayastha, A.M.; Singh, S.P. Trehalose-producing enzymes MTSase and MTHase in Anabaena 7120 under NaCl stress (2008), Curr. Microbiol., 56, 429-435.
[Mukai 1997b] Mukai, K.; Tabuchi, A.; Nakada, T.; Shibuya, T.; Chaen, H.; Fukuda, S.; Kurimoto, M.; Tsujisaka, O.; Production of Trehalose from Starch by Thermostable Enzymes from Sulfolobus acidocaldarius (1997), Starch, 49, 26-30.
[Gou 2010] Gou, X.; Wei, W.; Dayu, L.; Xiulan, G.; Jiamin, Z.; Renyong, T. Expression of MTHase gene in Pichia pastoris and its genetic stability (2010), Chin. J. Appl. Environ. Biol., 16, 408-411.
[Wu 2018] Wu, S.; Su, L.; Yao, K.; Wu, J.; Wu, D. Heterologous expression of MTSase and MTHase in Brevibacillus brevis and its application (2018), J. Food Sci. Biotechnol., 37, 838-844 .